Reaction: Clavaminic acid <-> Clavulanate-9-aldehyde (SABIO-RK)
Pathways: Biosynthesis of secondary metabolites; Clavulanic acid biosynthesis; Metabolic pathways
KEGG Reaction: R05470